Curated chemical-gene interactions, Comparative Toxicogenomics Database
Organism: Homo sapiens

Interactions in context:
- [ALB protein binds to the compound] which results in decreased degradation of the compound (PMID 18515409)
- [ALB protein binds to the compound] which results in increased activity of CFTR protein mutant form (PMID 18515409)
- XIAP protein results in increased susceptibility to the compound (PMID 10815900)

Compound: gusperimus (MeSH C037258)
